Pathway: gluconeogenesis
Organism: Anoxybacillus flavithermus (strain DSM 21510 / WK1)

Class: Carbohydrate biosynthesis

Member: Triosephosphate isomerase, gene tpiA (Aflv_2516), UniProt B7GL26, EC 5.3.1.1
  D-glyceraldehyde 3-phosphate = dihydroxyacetone phosphate [RHEA:18585]
  Location: Cytoplasm
  Function: Involved in the gluconeogenesis. Catalyzes stereospecifically the conversion of dihydroxyacetone phosphate (DHAP) to D-glyceraldehyde-3-phosphate (G3P).
  Evidence for the pathway: by sequence model
